MNXR157397: Fatty Acid Omega Oxidation by Hydroxylases (C22->C22Dc), Endoplasmatic Reticulum

Reaction: docosanedioate + 3 NADP(+) + 4 H2O = 2 H(+) + docosanoate + 3 O2 + 3 NADPH
Mass and charge balanced.
Compounds:
- docosanedioate (MNXM11428; chebi:76299), C22H40O4, charge -2, SMILES O=C([O-])CCCCCCCCCCCCCCCCCCCCC(=O)[O-]
- NADP(+) (MNXM5; chebi:58349), C21H25N7O17P3, charge -3, SMILES NC(=O)C1=CC=C[N+]([C@@H]2O[C@H](COP(=O)([O-])OP(=O)([O-])OC[C@H]3O[C@@H](N4C=NC5=C4N=CN=C5N)[C@H](OP(=O)([O-])[O-])[C@@H]3O)[C@@H](O)[C@H]2O)=C1
- H2O (WATER; mnx:WATER), H2O, charge 0, SMILES [H]O[H]
- H(+) (MNXM1; mnx:PROTON), H, charge 1, SMILES [H+]
- docosanoate (MNXM7102; chebi:23858), C22H43O2, charge -1, SMILES CCCCCCCCCCCCCCCCCCCCCC(=O)[O-]
- O2 (MNXM735438; chebi:15379), O2, charge 0, SMILES O=O
- NADPH (MNXM738702; chebi:57783), C21H26N7O17P3, charge -4, SMILES NC(=O)C1=CN([C@@H]2O[C@H](COP(=O)([O-])OP(=O)([O-])OC[C@H]3O[C@@H](N4C=NC5=C4N=CN=C5N)[C@H](OP(=O)([O-])[O-])[C@@H]3O)[C@@H](O)[C@H]2O)C=CC1

The same reaction in each source database:
- BiGG FAOXC22C22DCHYr (Fatty Acid Omega Oxidation by Hydroxylases (C22->C22Dc), Endoplasmatic Reticulum): 4 H2O H2O + 3 Nicotinamide adenine dinucleotide phosphate + Docosanedioicacid = 2 H+ + 3 Nicotinamide adenine dinucleotide phosphate - reduced + 3 O2 O2 + Behenate, Docosanoate
- VMH FAOXC22C22DCHYr: 3 O2 + 2 h + 3 Nicotinamide adenine dinucleotide phosphate - reduced + Behenic acid => 4 Water + 3 Nicotinamide adenine dinucleotide phosphate + docosanedioicacid
